Organism: Homo sapiens
Source: HTRIdb
Content: experimentally verified transcription factor binding to human genes, grouped by technique and paper

Chromatin Immunoprecipitation, PMID 11485737 (1):
TNF

Chromatin Immunoprecipitation, PMID 19340300 (1):
- CDKN2A (cyclin dependent kinase inhibitor 2A)

Chromatin Immunoprecipitation, PMID 21289293 (1):
- S100A4 (S100 calcium binding protein A4)

Transcription factor: NFAT5 (nuclear factor of activated T cells 5)
